# SN-38
KEGG compound C11173

[Properties]
* Formula: C22H20N2O5
* Exact mass: 392.1372
* Mol weight: 392.40

[Reactions]
* Irinotecan + H2O <=> SN-38 + 1,4'-Bipiperidine-1'-carboxylic acid (R08255, EC 3.1.1.1)
* NPC + H2O <=> SN-38 + 4-Amino-1-piperidinecarboxylic acid (R08258, EC 3.1.1.1)
* SN-38 + UDP-glucuronate <=> SN38 glucuronide + UDP (R08259, EC 2.4.1.17)
* SN38 glucuronide + H2O <=> SN-38 + D-Glucuronate (R08260, EC 3.2.1.31)

[Pathways]
* Drug metabolism - other enzymes (map00983)

[Classification]
* Prodrugs [br08324.html]

[Cross-references]
* CAS: 86639-52-3
* PubChem: 13355
* PDB-CCD: RS4[PDBj]
* NIKKAJI: J353.490A
